One subsystem of OptFlux repository model iLB1027, a genome-scale metabolic model of an organism that the file does not name: 1 reaction and 4 genes.
The model file names no subsystems; reactions are grouped by the subsystem or pathway that their identifiers have in BiGG, VMH, KEGG or MetaCyc, so a group may be only a fragment of its pathway.

1. Dehydroascorbate oxidoreductase
   Dehydroascorbate + 2 Glutathione, reduced -> L-Ascorbate + H+ + Glutathione disulfide, oxidized  (cytoplasm)
   Genes: ((G_302221 or G_305881) or G_300365) or G_306219

Genes: G_302221, G_305881, G_300365, G_306219

Subsystem: Vitamin C metabolism